LPS lipid A biosynthesis in Salmonella choleraesuis (strain SC-B67)

Class: Bacterial outer membrane biogenesis

Member: Bifunctional protein GlmU, gene glmU (SCH_3775), UniProt Q57HY1, EC 2.7.7.23, 2.3.1.157
  alpha-D-glucosamine 1-phosphate + acetyl-CoA = N-acetyl-alpha-D-glucosamine 1-phosphate + CoA + H(+) [RHEA:13725]
  N-acetyl-alpha-D-glucosamine 1-phosphate + UTP + H(+) = UDP-N-acetyl-alpha-D-glucosamine + diphosphate [RHEA:13509]
  Cofactors: Mg(2+)
  Location: Cytoplasm
  Function: Catalyzes the last two sequential reactions in the de novo biosynthetic pathway for UDP-N-acetylglucosamine (UDP-GlcNAc). The C-terminal domain catalyzes the transfer of acetyl group from acetyl coenzyme A to glucosamine-1-phosphate (GlcN-1-P) to produce N-acetylglucosamine-1-phosphate (GlcNAc-1-P), which is converted into UDP-GlcNAc by the transfer of uridine 5-monophosphate (from uridine 5-triphosphate), a reaction catalyzed by the N-terminal domain.
  Evidence for the pathway: by sequence model
